# EGF-EGFR-RAS-PI3K signaling pathway
KEGG network element N00030, Homo sapiens
Type: Reference

[Definition]
EGF -> EGFR -> GRB2 -> SOS -> RAS -> PI3K -> PIP3 -> AKT -| BAD

[Steps]
(1) EGF activates EGFR.
(2) EGFR activates GRB2.
(3) GRB2 activates SOS (SOS1, SOS2).
(4) SOS activates RAS (HRAS, KRAS, NRAS).
(5) RAS activates PI3K (PIK3CA, PIK3CB, PIK3CD).
(6) PI3K leads to PIP3 (Phosphatidylinositol-3, 4, 5-trisphosphate).
(7) PIP3 activates AKT (AKT1, AKT2, AKT3).
(8) AKT inhibits BAD.

[Metabolites]
Phosphatidylinositol-3,4,5-trisphosphate (C05981)

[Genes]
EGF; epidermal growth factor (GeneID 1950)
EGFR; epidermal growth factor receptor (GeneID 1956)
GRB2; growth factor receptor bound protein 2 (GeneID 2885)
SOS1; SOS Ras/Rac guanine nucleotide exchange factor 1 (GeneID 6654)
SOS2; SOS Ras/Rho guanine nucleotide exchange factor 2 (GeneID 6655)
HRAS; HRas proto-oncogene, GTPase (GeneID 3265)
KRAS; KRAS proto-oncogene, GTPase (GeneID 3845)
NRAS; NRAS proto-oncogene, GTPase (GeneID 4893)
PIK3CA; phosphatidylinositol-4,5-bisphosphate 3-kinase catalytic subunit alpha (GeneID 5290)
PIK3CB; phosphatidylinositol-4,5-bisphosphate 3-kinase catalytic subunit beta (GeneID 5291)
PIK3CD; phosphatidylinositol-4,5-bisphosphate 3-kinase catalytic subunit delta (GeneID 5293)
AKT1; AKT serine/threonine kinase 1 (GeneID 207)
AKT2; AKT serine/threonine kinase 2 (GeneID 208)
AKT3; AKT serine/threonine kinase 3 (GeneID 10000)
BAD; BCL2 associated agonist of cell death (GeneID 572)

[Network maps]
Colorectal cancer (nt06260)
Melanoma (nt06268)
PI3K signaling (cancer) (nt06214)
Kaposi sarcoma-associated herpesvirus (KSHV) (nt06164)

[Pathways]
PI3K-Akt signaling pathway (hsa04151)

[References]
Cantley LC. The phosphoinositide 3-kinase pathway. Science 296:1655-7 (2002) doi:10.1126/science.296.5573.1655
Bertotti A and Sassi F. Molecular Pathways: Sensitivity and Resistance to Anti-EGFR Antibodies. Clin Cancer Res 21:3377-83 (2015) doi:10.1158/1078-0432.CCR-14-0848
Makker A et al. PI3K/PTEN/Akt and TSC/mTOR signaling pathways, ovarian dysfunction, and infertility: an update. J Mol Endocrinol 53:R103-18 (2014) doi:10.1530/JME-14-0220
Wymann MP and Pirola L. Structure and function of phosphoinositide 3-kinases. Biochim Biophys Acta 1436:127-50 (1998) PMID:9838078
